Organisms with evidence: Streptomyces sp. CS
Source: MetaCyc
The source copy stores no step order; order and directions below are inferred from shared metabolites.

Reactions in order:
1. a tetradecaketide-[naphthomycin-PKS] => pronaphthomycin + an [acp] domain within a polyketide synthase (EC 2.3.1.M75)
   enzyme: pronaphthomycin amide synthase [Streptomyces sp. CS], encoded by natF (F8QPG3)
   follows step 6
2. 3-amino-5-hydroxybenzoate + ATP + an [acp] domain within a polyketide synthase => a 3-amino-5-hydroxybenzoyl-[naphthomycin PKS] + AMP + diphosphate (EC 6.2.1.74)
   enzyme: 3-amino-5-hydroxybenzoate:polyketide synthase ligase [Streptomyces sp. CS], encoded by natA (F8QPF8)
3. a 3-amino-5-hydroxybenzoyl-[naphthomycin PKS] + 2 (S)-methylmalonyl-CoA + malonyl-CoA + NADPH + 4 H+ => a tetraketide-[naphthomycin PKS] + 3 coenzyme A + NADP+ + 3 CO2 (EC 2.3.1.-)
   enzyme: tatraketide-[naphthomycin PKS] synthase [Streptomyces sp. CS], encoded by natA (F8QPF8)
4. a tetraketide-[naphthomycin PKS] + oxygen + NADPH + H+ => a 7-(3-amino-2,5-dihydroxyphenyl)-7-hydroxy-2,6-dimethyl-3,5-dioxoheptanoyl-[naphthomycin PKS] + H2O + NADP+ (EC 1.14.13.M73)
   enzyme: ansamycin ring hydroxylase [Streptomyces sp. CS], encoded by nat2 (F8QPH2); cofactors: FAD
5. a 7-(3-amino-2,5-dihydroxyphenyl)-7-hydroxy-2,6-dimethyl-3,5-dioxoheptanoyl-[naphthomycin PKS] + an oxidized unknown electron carrier => a 7-(5-amino-3,6-dioxocyclohexa-1,4-dien-1-yl)-7-hydroxy-2,6-dimethyl-3,5-dioxoheptanoyl-[naphthomycin PKS] + a reduced unknown electron carrier
   no enzyme is linked to this step in the database
6. a 7-(5-amino-3,6-dioxocyclohexa-1,4-dien-1-yl)-7-hydroxy-2,6-dimethyl-3,5-dioxoheptanoyl-[naphthomycin PKS] + 5 (S)-methylmalonyl-CoA + 5 malonyl-CoA + 8 NADPH + 18 H+ => a tetradecaketide-[naphthomycin-PKS] + 10 coenzyme A + 8 NADP+ + 10 CO2 + 6 H2O (EC 2.3.1.-)
   enzyme: tetradecaketide-[naphthomycin PKS] synthase [Streptomyces sp. CS], encoded by natB (F8QPF9) + natC (F8QPG0) + natD (F8QPG1) + natE (F8QPG2)
7. pronaphthomycin => naphthomycin E + H2O
   no enzyme is linked to this step in the database
   follows step 1
8. naphthomycin E + FADH2 + chloride + oxygen => naphthomycin A + FAD + 2 H2O (EC 1.14.19.M25)
   enzyme: naphthomycin E chlorinase [Streptomyces sp. CS], encoded by nat1 (F8QPG4)

Genes (8): natF, natA, nat2, natB, natC, natD, natE, nat1

This is the pathway naphthomycin biosynthesis

Identifier: PWY-8038
Pathway class: Antibiotic Biosynthesis; Polyketide Biosynthesis
Expected taxonomic range: Actinobacteria
